RHEA:26245: fusicocca-2,10(14)-diene synthase

Enzyme classification: EC 4.2.3.43, fusicocca-2,10(14)-diene synthase
Equation: geranylgeranyl diphosphate = fusicocca-2,10(14)-diene + diphosphate
Participants:
- geranylgeranyl diphosphate [geranylgeranyl diphosphate(3−)]: CHEBI:57533; formula C20H33O7P2, charge -3; SMILES CC(C)=CCCC(C)=CCCC(C)=CCCC(C)=CCOP(=O)([O-])OP(=O)([O-])[O-]
- fusicocca-2,10(14)-diene: CHEBI:52463; formula C20H32, charge 0; SMILES CC1=C2C[C@@]3(C)CCC(C(C)C)=C3CC[C@H](C)[C@@H]2CC1
- diphosphate [diphosphate(3−)]: CHEBI:33019; formula HO7P2, charge -3; SMILES O=P([O-])([O-])OP(=O)([O-])O
Reaction SMILES (left to right): CC(C)=CCCC(C)=CCCC(C)=CCCC(C)=CCOP(=O)([O-])OP(=O)([O-])[O-]>>[H][C@@]12CCC(C)=C1C[C@@]1(C)CCC(C(C)C)=C1CC[C@@H]2C.O=P([O-])([O-])OP(=O)([O-])O
Status: approved, chemically balanced.
Cross-references: MetaCyc RXN-10632; KEGG R09123

Enzymes curated in Swiss-Prot (2 proteins, 2 organisms):
- Alternaria brassicicola (Dark leaf spot agent): bsc8, Fusicoccadiene synthase (C9K2Q3; experimental; PMID:19097780)
- Diaporthe amygdali (Fusicoccum amygdali): PaFS, Fusicoccadiene synthase (A2PZA5; experimental; PMID:17360612, PMID:26734760, PMID:34108468, PMID:39365814)

Literature: PMID:17360612, PMID:39365814, PMID:19097780
